Organism: Pseudomonas fluorescens (strain SBW25)

Sub-pathway: CO(2) and NH(3) from urea (urease route)
Step 1 of 1: Urease subunit gamma, gene ureA (PFLU_0582), UniProt C3K5A5, EC 3.5.1.5
  urea + 2 H2O + H(+) = hydrogencarbonate + 2 NH4(+) [RHEA:20557]
  Location: Cytoplasm
  Evidence for the pathway: by sequence model
Step 1 of 1: Urease subunit beta, gene ureB (PFLU_0579), UniProt C3K5A2, EC 3.5.1.5
  urea + 2 H2O + H(+) = hydrogencarbonate + 2 NH4(+) [RHEA:20557]
  Location: Cytoplasm
  Evidence for the pathway: by sequence model

Pathway: urea degradation (nitrogen metabolism) in Pseudomonas fluorescens (strain SBW25).
